PDCD2 functions as an evolutionarily conserved chaperone dedicated for the 40S ribosomal protein uS5 (RPS2).
Source: Biofactoid, through Pathway Commons. Organism: Homo sapiens.
Genes (2): PDCD2, RPS2
Pathway Commons derived these pairs by rule from the database's reactions. Any PMIDs belong to those reactions, and may not test the pair.

Network:
PDCD2 interacts with RPS2 [PMID 26186194, 28514442, 33961781].